Caption: The reactivity of the Fe(Ni)S surfaces of Hadean alkaline hydrothermal vents could have promoted reactions analogous to those of the acetyl CoA pathway and incomplete reverse Krebs cycle. (A) Carbonylation of a bound acetyl group by bound CO (from CO2 reduction), followed by elution through nucleophilic attack by a sulphydryl or hydroxyl ion yielding thiopyruvic acid or pyruvic acid, respectively. (B) Reversible adsorption of oxaloacetate followed by hydrogenation of its keto group by two electrons (from H2 oxidation by Ni2+ in the alkaline phase) and H+ ions from surface mineral protonation yielding malic acid. Nickel atoms channel electrons from H2 catalysing a two-electron reduction. Recast from Camprubi et al. ()
Paper: Experimental and Simulation Efforts in the Astrobiological Exploration of Exooceans. Ruth-Sophie Taubner, et al. Space Sci Rev. 2020;216(1):9. PMC6977147, F9
Pathway figure: Reactivity of the Fe(Ni)S surfaces of Hadean alkaline hydrothermal vents could have promoted reactions analogous to those of the acetyl CoA pathway and incomplete reverse Krebs cycle
